Organism: Escherichia coli K-12 MG1655
EC: 2.7.7.9
General function: Involved in UTP:glucose-1-phosphate uridylyltransferase activity
Specific function: May play a role in stationary phase survival

## Reactions
Glucose 1-phosphate + Uridine triphosphate + Hydrogen ion => Pyrophosphate + UDP-Glucose
β-D-glucose 1-phosphate + Uridine triphosphate + Hydrogen ion => UDP-Glucose + Pyrophosphate
Alpha-D-glucose 1-phosphate + Uridine triphosphate + Hydrogen ion => Pyrophosphate + UDP-Glucose

## Metabolites
Glucose 1-phosphate; Hydrogen ion; Pyrophosphate; UDP-Glucose; Uridine triphosphate; β-D-glucose 1-phosphate

## Gene Ontology
Function: catalytic activity; nucleotidyltransferase activity; transferase activity; transferase activity, transferring phosphorus-containing groups; uridylyltransferase activity; UTP-monosaccharide-1-phosphate uridylyltransferase activity; UTP:glucose-1-phosphate uridylyltransferase activity
Process: alcohol metabolic process; biosynthetic process; glucose metabolic process; hexose metabolic process; metabolic process; monosaccharide metabolic process; small molecule metabolic process; UDP-glucose metabolic process

## References
PMID 9278503, PMID 16738553, PMID 7961613, PMID 9298646, PMID 8905232, PMID 1537791, PMID 8169209

Protein: UTP--glucose-1-phosphate uridylyltransferase_ (galU, b1236, UniProt P0AEP3); also called Alpha-D-glucosyl-1-phosphate uridylyltransferase, UDP-glucose pyrophosphorylase, UDPGP, Uridine diphosphoglucose pyrophosphorylase